Relations of Homo sapiens MTMR14 in Comparative Toxicogenomics Database, through Pathway Commons

MTMR14 is affected by 2,3,7,8-tetrachlorodibenzodioxine [PMID 29704546]; 2-palmitoylglycerol [PMID 37199045]; FR900359 [PMID 37730182]; N(alpha)-methyl-L-tryptophan [PMID 31054353]; acrolein [PMID 32699268]; all-trans-retinoic acid [PMID 33167477]; alpha-pinene [PMID 32699268]; benzene [PMID 19162166]; benzo[a]pyrene [PMID 32717239]; bisphenol A [PMID 25047013, 32981897]; caffeine [PMID 35688186]; copper(II) sulfate [PMID 19549813]; folic acid [PMID 21867686]; lead(0) [PMID 19921347]; ozone [PMID 32699268]; valproic acid [PMID 29154799]; volatile organic compound [PMID 32699268].